Source: MetaCyc pathway diagram

Processes:
1. acetate + ATP <=> ADP + acetyl phosphate
   catalysed by: acetate kinase; EutQ; AckA; acetate kinase (needs or is activated by Mg2+); EutP; PurT; AckA (needs or is activated by Mn2+) (inhibited by Hg2+, p-hydroxymercuribenzoate); AckA (needs or is activated by Mg2+) (inhibited by p-chloromercuribenzoate); Ack (needs or is activated by Mg2+) (inhibited by phenylglyoxal, diethylpyrocarbonate); 129982 [chloroplast]
2. acetyl phosphate + coenzyme A <=> acetyl-CoA + phosphate
   catalysed by: phosphate acetyltransferase; Pta; Pta (needs or is activated by ammonium chloride, Mg2+) (inhibited by ammonium sulfate); Pta [plasma membrane] (needs or is activated by K+ [plasma membrane]) (inhibited by arsenate [plasma membrane], Na+ [plasma membrane], phosphate [plasma membrane], sulfate [plasma membrane]); Cre09.g396650.t1.1 [chloroplast]; phosphotransacetylase; Pta (needs or is activated by pyruvate, phosphoenolpyruvate) (inhibited by NADPH, ADP, NADH, ATP, pyruvate, phosphoenolpyruvate); PduL; Pta (needs or is activated by K+, ammonium) (inhibited by Na+); EutD (needs or is activated by pyruvate)
3. formate + acetyl-CoA <=> coenzyme A + pyruvate
   catalysed by: Pfl (inhibited by D-glyceraldehyde 3-phosphate, DHAP); Pfl; activated 2-ketobutyrate formate-lyase / pyruvate formate-lyase 4; pyruvate formate lyase activating enzyme [mitochondrion] + pyruvate formate lyase [mitochondrion]; activated pyruvate-formate lyase (inhibited by phosphinate, O2, methacrylate)
4. pyruvate + H+ => acetaldehyde + CO2
   catalysed by: pyruvate decarboxylase 1; PDC [cytoplasm] (inhibited by potassium chloride [cytoplasm], K+ [cytoplasm]); pyruvate decarboxylase / pyruvate ferredoxin oxidoreductase (PorA, PorG, PorB, PorD); Cre03.g165700.t1.2; pyruvate decarboxylase 3; Pdc; pyruvate decarboxylase 2; pyruvate decarboxylase
5. NAD+ + ethanol <=> H+ + NADH + acetaldehyde
   catalysed by: alcohol dehydrogenase; UDPGDH; AdhE; Adh; alcohol dehydrogenase III; alcohol dehydrogenase 2 (inhibited by a sulfoxide, N-isopropylformamide, 4-methylpyrazole); alcohol dehydrogenase I; EutG; alcohol dehydrogenase II; alcohol dehydrogenase V; 133318 [chloroplast]; AdhP (inhibited by pyrazole, 4-methylpyrazole); alcohol dehydrogenase (inhibited by pyrazole); FadH (needs or is activated by Zn2+) (inhibited by EDTA); FurX
6. NAD+ + acetaldehyde + coenzyme A <=> NADH + H+ + acetyl-CoA
   catalysed by: DmpF; AdhE (needs or is activated by NAD+, a thiol, Fe2+, 3-pyridinecarboxaldehyde adenine dinucleotide) (inhibited by AMP, ADP-D-ribose, guaiacol, benzaldehyde); 133318 [chloroplast]; AdhE; TodI; aldehyde dehydrogenase; MhpF; CmtH; acetaldehyde dehydrogenase; EutE
7. acetyl-CoA + CO2 + H+ + 2 a reduced ferredoxin [iron-sulfur] cluster <=> pyruvate + coenzyme A + 2 an oxidized ferredoxin [iron-sulfur] cluster
   catalysed by: pyruvate:ferredoxin oxidoreductase (PorC, PorB, PorA, PorD) (needs or is activated by a [2Fe-2S] iron-sulfur cluster, a [4Fe-4S] iron-sulfur cluster, thiamine diphosphate) (inhibited by nitrite); pyruvate decarboxylase / pyruvate ferredoxin oxidoreductase (PorA, PorG, PorB, PorD); pyruvate synthase (PorA, PorC, PorD, PorB); pyruvate-ferredoxin oxidoreductase; pyruvate synthase; Cre11.g473950.t1.1; PfoA (needs or is activated by thiamine diphosphate, a [4Fe-4S] iron-sulfur cluster) (inhibited by acetyl-CoA); pyruvate synthase (PorB, PorC, PorA, PorD); pyruvate:ferredoxin oxidoreductase (α subunit, β subunit) (needs or is activated by thiamine diphosphate, a [4Fe-4S] iron-sulfur cluster) (inhibited by coenzyme A); PfoA (needs or is activated by thiamine diphosphate) (inhibited by coenzyme A); pyruvate:ferredoxin oxidoreductase (PorD, PorB, PorG, PorE, PorA); pyruvate:ferredoxin oxidoreductase; OFOR (2-oxoacid:ferredoxin oxidoreductase α subunit, 2-oxoacid:ferredoxin oxidoreductase β subunit)
8. H2 + 2 an oxidized ferredoxin [iron-sulfur] cluster => 2 a reduced ferredoxin [iron-sulfur] cluster + 2 H+
   catalysed by: ech hydrogenase (EchC, EchF, EchB, EchE, EchD, EchA); ech hydrogenase (EchB, EchD, EchF, EchA, EchC, EchE); Mbh hydrogenase (MbhK, MbhL, MbhM, MbhB, MbhD, MbhF, MbhN, MbhH, MbhJ, Mbh A, MbhC, MbhE, MbhG, MbhI)
9. NADH + H+ + pyruvate <=> (R)-lactate + NAD+
   catalysed by: VanH; D-lactate dehydrogenase; LdhD; LdhA (needs or is activated by 2-oxobutanoate, pyruvate) (inhibited by ATP, oxamate); D-lactate dehydrogenase (inhibited by arsenate, hydroxylamine, ATP, EDTA, 2,4-dinitrophenol, azide, Mg2+); 182520

Pathway name: superpathway of fermentation (Chlamydomonas reinhardtii)

Identifier: PWY4LZ-257
